SynGO synapse annotation of Fzd4
GO-CAM causal activity model. Organism: Mus musculus.
Rationale: Fig.1: "Distribution of Wnt signaling proteins in the mouse hippocampus" - "Puncta of Wnt3a and Frizzled-4 signals showed extensive co-localizations with PSD-95 (Fig. 1, b-d and f-h), indicating their localization at the synaptic regions. As Frizzled-4 physically interacts with PSD-95 (39), this Wnt receptor is most likely localized on the post-synaptic membrane. Dishevelled-3 puncta overlapped with PSD-95 to a lesser extent (Fig. 1, j-l), whereas β-catenin displayed a more diffused pattern with signal clusters (Fig. 1, n-p), which is consistent with previous studies (40). These results suggest that Wnt signaling operates at hippocampal synapses.". Experimental description: - "Hippocampal slices (400 μm) were prepared from 3-4-week mice..." - Species of recombinant Wnt3a used in Fig.5 is not stated in the paper.
Gene products: Fzd4

Annotated activities:
1. activity of Fzd4 [PMID 16501258]
   occurs in: synapse (part of glutamatergic synapse (part of hippocampal formation)) [PMID 16501258]